Organism: Psychrobacter cryohalolentis (strain ATCC BAA-1226 / DSM 17306 / VKM B-2378 / K5)

Sub-pathway: protoheme from protoporphyrin-IX
Step 1 of 1: Ferrochelatase, gene hemH (Pcryo_0415), UniProt Q1QDQ5, EC 4.98.1.1
  heme b + 2 H(+) = protoporphyrin IX + Fe(2+) [RHEA:22584]
  Location: Cytoplasm
  Function: Catalyzes the ferrous insertion into protoporphyrin IX.
  Evidence for the pathway: by sequence model

Pathway: protoheme biosynthesis (porphyrin-containing compound metabolism) in Psychrobacter cryohalolentis (strain ATCC BAA-1226 / DSM 17306 / VKM B-2378 / K5).
